EC 3.1.4.3: phospholipase C (BRENDA) (part 1 of 9)
Reaction: a phosphatidylcholine + H2O = 1,2-diacyl-sn-glycerol + phosphocholine
Class: Hydrolases > Acting on ester bonds > Phosphoric-diester hydrolases
Synonyms: alpha-toxin, Beta toxin, Beta-hemolysin, Beta-toxin, broad-range phospholipase C, Cbp, CegC1, cholinespecific glycerophosphodiester phosphodiesterase, Clostridium oedematiens beta- and gamma-toxins, Clostridium welchii alpha-toxin, cPC-PLC, CpPLC, Dot/Icm-injected effector, Gamma-toxin, haemolytic phospholipase C, Heat labile-hemolysin, heat-labile hemolysin, Hemolysin, hemolytic PLC, hNPP6, Lecithinase, lecithinase C, lipophosphodiesterase C, lipophosphodiesterase I, Lpg0012, mNPP6, More, mPC-PLC, MTP40 antigen, non-specific phospholipase C, nonhemolytic PLC, nonspecific phospholipase C, NPC, NPC1, NPC1a, NPC1b, NPC2, NPC2a, NPC2b, NPC3, NPC3a, NPC3b, NPC4, NPC5, NPC6, NPC6a, NPC6b, NPC6c, NPC6d, NPP6, nucleotide pyrophosphatase/phosphodiesterase, PC-PLC, phosphatidase C, Phosphatidylcholine cholinephosphohydrolase, phosphatidylcholine phospholipase C, phosphatidylcholine specific phospholipase C, phosphatidylcholine-hydrolysing phospholipase C, phosphatidylcholine-hydrolyzing phospholipase C, phosphatidylcholine-preferring PLC, phosphatidylcholine-specific phospholipase C, phospholipase C, phospholipase C beta 1, phospholipase C gamma 1, phospholipase C gamma 2, phospholipase C/sphingomyelinase, phospholipase C/sphingomyelinase HR2, PLC, PLC-Bt, PLC-H, PLC-N, PLC1, PLC2, PlcB, PLCBC, PLCbeta, plcC, PlcC protein, PlcC/CegC1, PLCG1, PLCG2, PLCgamma, PlcHR2, PlcHR2 toxin, PLCLM, protein kinase C, PtdCho-PLC, Rv3487c, SMase, SMc00171, sphingomyelinase, type C phospholipase
KEGG pathways: Biosynthesis of secondary metabolites; Ether lipid metabolism; Glycerolipid metabolism; Glycerophospholipid metabolism; Inositol phosphate metabolism; Sphingolipid metabolism
MetaCyc pathways: 2-arachidonoylglycerol biosynthesis; D-myo-inositol (1,4,5)-trisphosphate biosynthesis; D-myo-inositol-5-phosphate metabolism; diacylglycerol and triacylglycerol biosynthesis; phosphatidate metabolism, as a signaling molecule; phosphatidylglycerol degradation; phospholipases; plasmalogen biosynthesis I (aerobic); plasmalogen degradation

Protein:
- Tetrahymena pyriformis, Tetrahymena pyriformis NT-1, Bacillus cereus, Bacillus cereus 7004, Clostridium welchii, Homo sapiens, Rattus norvegicus, Mus musculus, Pseudomonas fluorescens, Tetrahymena pyriformis W, Listeria monocytogenes, Trypanosoma brucei, Clostridium perfringens, Pseudomonas aeruginosa, Clostridium perfringens PB6K, Pseudomonas chlororaphis subsp. aureofaciens, Pseudomonas chlororaphis subsp. aureofaciens IFO-3521, Streptomyces hachijoensis, Bacillus cereus 569/H, Brassica napus, Plasmodium falciparum, Burkholderia cepacia, Mycobacterium avium, Mycobacterium intracellulare, Mycobacterium kansasii, Mycobacterium ulcerans, Pseudomonas sp., Pseudomonas sp. KS3.2, Uronema marinum, Mesocricetus auratus, Bacillus thuringiensis, Bacillus cereus SBUG318, Bacillus cereus SBUG516, Gallus gallus, Cricetulus griseus, Cavia porcellus, Clostridium perfringens 8-6, Tetronarce californica, Mus musculus C57BL/6, Sinorhizobium meliloti, Nicotiana tabacum, Ureaplasma urealyticum, Arabidopsis thaliana, Acinetobacter baumannii, Acinetobacter baumannii ATCC 19606T [Arai 1986, Hanahan 1971, Seishima 1999, Tan 1998, Pawelczyk 1997, Ghosh 1997, Meij 1996, Dupont 1996, Ivanov 1996, Bahk 1994, Alam 1993, Kozasa 1993, Im 1992, Geoffroy 1991, Fox 1986, Krug 1984, Berka 1982, Takahashi 1981, Bjorklid 1980, Matsuzawa 1980, Little 1979, Yamakawa 1977, Sonoki 1976, Sonoki 1975, Okawa 1975]
- further papers [Zwaal 1974, Shiloach 1973, Hansen 1993a, Hansen 1993b, Hansen 1992, Haftendorn 2002, Walker 2000, Novotna 2000, Hanada 2002, Weingart 1999, Meyers 1990, Lucchesi 1994, Berk 1964, Gomez 2001, Chin 1988, Stonehouse 2002, Barker 2004, Coutinho 1988, Mateos 2006, Sugimori 2006, Seo 2005, Lau 2005, Rastogi 2005, Flores-Diaz 2005, Liu 2007]
- further papers [Durban 2007, Spadaro 2006, Cecchetti 2007, Cheng 2006, Alvarez-Breckenridge 2007, Wang 2008, Wang 2007, Zhao 2007, Li 2006, Kustov 2006, Profotova 2006, Montes 2008, Spadaro 2008, Upham 2008, Tumurkhuu 2009, Urbina 2011, Gonzalez-Bulnes 2010, Chen 2010, Labriola 2010, Ibarguren 2011, Liao 2010, Chang 2011, Zavaleta-Pastor 2010, Ibarguren 2013, Shimanouchi 2013]
- further papers [Shimizu 2012, Shao 2012, Erttmann 2014, Pokotylo 2013, Strielkov 2013, Huang 2016, Udawela 2017, Pejchar 2015, Fiester 2016, Jiang 2015, Elena 2016, Elena 2017]
- (L) G. Don., two isoforms; Catharanthus roseus [Pina-Chable 2001]
- ATCC 19660; Pseudomonas aeruginosa [Berk 1987]
- DP-L1553; Listeria monocytogenes, Listeria monocytogenes DP-L1553 [Montes 2004]
- Dallas 1E strain, serogroup 5; Legionella pneumophila [Baine 1988]
- J937; Pseudoalteromonas sp., Pseudoalteromonas sp. J937 [Mo 2009]
- Lam; Mytilus galloprovincialis, Mytilus galloprovincialis Lam [Panfoli 2000]
- NPC1-, NPC2- and NPC6-like gene, no NPC3-5; Picea sitchensis [Pokotylo 2013]
- PA103; Pseudomonas aeruginosa, Pseudomonas aeruginosa PA103 [Coleman 1983]
- commercial preparation; Bacillus cereus [Ranganathan 2006]
- cow; Bos taurus [Lee 1994, Kozasa 1993]
- cultivar Zhong9807; Gossypium hirsutum [Song 2017]
- foxtail millet; Setaria italica [Hu 2015]
- genes NPC1 to NPC6; Arabidopsis thaliana [Wimalasekera 2010]
- glutamate decarboxylase 67-green fluorescent protein, GAD67-GFP, knock-in mice; Mus musculus [Endo 2014]
- hemolytic PLC; nonhemolytic PLC; Pseudomonas aeruginosa [Ostroff 1990]
- isoform PC-PLC; Homo sapiens, Bacillus cereus [Fantuzzi 2008, Rose 2006]
- isoform PLC-beta3; Rattus norvegicus [Barr 2000]
- isoform PLCbeta1, two subtypes; Rattus norvegicus [Faenza 2000]
- isoform PlcHR2, bifunctional phospholipase C and sphingomyelinase; Pseudomonas aeruginosa [Montes 2007]
- isoforms phosphatidylcholine-specific phospholipase C, i.e. PC-PLC, and phosphatidylinositol-specific phospholipase C, i.e. PI-PLC; Homo sapiens [Liu 2006]
- isozyme PLC-Cbeta; Homo sapiens [Vitale 2001]
- isozyme PLC-beta2; Homo sapiens [Zhang 2001]
- olive flounder; Paralichthys olivaceus [Woo 2017]
- phospholipase C production by urinary tract isolates is significantly greater than that by lung, blood, or other isolates; Pseudomonas aeruginosa [Berka 1981]
- recombinant enzyme, production in Schizosaccharomyces pombe; Pseudomonas aeruginosa [Dubouix 2004]
- several strains; Listeria monocytogenes [Slepkov 2010]
- single NPC1-like gene; Physcomitrium patens, Selaginella moellendorffii [Pokotylo 2013]
- six genes NPC1-6; Glycine max, Oryza sativa, Petunia x hybrida, Populus trichocarpa, Sorghum bicolor, Vitis vinifera [Pokotylo 2013]
- strain ATCC 10543; Clostridium perfringens [Hanahan 1971]
- strain ATCC 10987 AB-1; Bacillus cereus [Little 1981, Otnaess 1977]
- two isoforms; Homo sapiens [Ramoni 2001]
- two isozymes; Felis catus [Strosznajder 2000]
- A0A0E4B8Q4 (bifunctional enzyme, displays activities of EC 3.1.4.3 and EC 3.1.4.4); Streptomyces sp. NA684 [Matsumoto 2015]
- A0MLT1, A2IB48; Chaetopterus variopedatus [Yin 2009]
- ENPP6 (Q6UWR7); Homo sapiens [Sakagami 2005]
- Enpp6 (Q8BGN3) (NPP6); Mus musculus [Sakagami 2005]
- lipF (O06350); Mycobacterium tuberculosis, Mycobacterium tuberculosis H37Rv [Srinivas 2008]
- lpg0012 (Q5ZZJ8) (gene lpg0012 or plcC); Legionella pneumophila, Legionella pneumophila JR32 [Aurass 2013]
- NPC2 (O81020), NPC6 (Q8H965), NPC1 (Q8L7Y9), NPC5 (Q9S816), NPC3 (Q9SRQ6), NPC4 (Q9SRQ7) (NPC2 (O81020): NPC2; gene NPC2; NPC6 (Q8H965): NPC6; gene NPC6; NPC1 (Q8L7Y9): NPC1; gene NPC1; NPC5 (Q9S816): NPC5; gene NPC5; NPC3 (Q9SRQ6): NPC3; gene NPC3; NPC4 (Q9SRQ7): NPC4; gene NPC4); Arabidopsis thaliana [Pokotylo 2013]
- NPC4 (Q9SRQ7) (NPC4; gene NPC4); Arabidopsis thaliana, Arabidopsis thaliana Col-0 [Kocourkova 2011]
- plc (P09598); Bacillus cereus [Martin 2000]
- plc (Q1RQG7) (biovar I, MFN1032); Pseudomonas fluorescens [Rossignol 2008]
- plcA (P9WIB5) (mpcA, phospholipase C1); Mycobacterium tuberculosis H37Rv [Johansen 1996]

References:
[Arai 1986] Arai, H.; Inoue, K.; Nishikawa, K.; Banno, Y.; Nozawa, Y.; Nojima, S. Properties of acid phospholipases in lysosome and extracellular medium of Tetrahymena pyriformis (1986), J. Biochem., 99, 125-133.
[Hanahan 1971] Hanahan, D.J. Phospholipases (1971), The Enzymes, 3rd Ed. (Boyer, P. D. , ed. ), 5, 71-85.
[Seishima 1999] Seishima, M.; Iwasaki-Bessho, Y.; Itoh, Y.; Nozawa, Y.; Amagai, M.; Kitajima, Y. Phosphatidylcholine-specific phospholipase C, but not phospholipase D, is involved in pemphigus IgG-induced signal transduction (1999), Arch. Dermatol. Res., 291, 606-613.
[Tan 1998] Tan, C.A.; Roberts, M.F. Engineering of the nonspecific phospholipase C from Bacillus cereus: Replacement of glutamic acid-4 by alanine results in loss of interfacial catalysis and enhanced phosphomonoesterase activity (1998), Biochemistry, 37, 4275-4279.
[Pawelczyk 1997] Pawelczyk, T.; Matecki, A. Expression, purification and kinetic properties of human recombinant phospholipase C delta 3 (1997), Acta Biochim. Pol., 44, 221-229.
[Ghosh 1997] Ghosh, S.; Pawalczyk, T.; Lowenstein, J.M. Phospholipase C isoforms d1 and d3 from human fibroblasts (1997), Protein Expr. Purif., 9, 262-278.
[Meij 1996] Meij, J.T.A.; Ross, E.T. Purification and characterization of phospholipase C-¯1 mutants expressed in E.coli (1996), Biochem. Biophys. Res. Commun., 225, 705-711.
[Dupont 1996] Dupont, G.; McGuinnes, O.M.; Johnson, M.H.; Berridge, M.J.; Borgese, F. Phospholipase C in mouse oocytes: Characterization of beta and gamma isoforms and their possible involvement in sperm-induced Ca2+ spiking (1996), Biochem. J., 316, 583-591.
[Ivanov 1996] Ivanov, A.; Titibali, R.W.; Kostadinova, S. Characterization of a phospholipase C produced by Pseudomaonas fluorescens (1996), New Microbiol., 19, 113-121.
[Lee 1994] Lee, C.W.; Lee, K.H.; Rhee, S.G. Characterization of phospholipase C isoenzymes in bovine retina: Purification of phospholipase C-beta 4 (1994), Methods Enzymol., 238, 227-237.
[Bahk 1994] Bahk, Y.Y.; Lee, Y.H.; Ryu, S.H.; Suh, P.G. Overexpression and biochemical characterization of phospholipase C-beta 1a and -beta 1b (1994), Mol. Cells, 4, 361-367.
[Alam 1993] Alam, S.; Banno, Y.; Nozawa, Y. Purification and characterization of phospholipase C preferentially hydrolysing phosphatidylcholine in Tetrahymena membranes (1993), J. Eukaryot. Microbiol., 40, 775-781.
[Kozasa 1993] Kozasa, T.; Hepler, J.R.; Smrcka, A.V.; Simon, M.I.; Rhee, S.G.; Sternweis, P.C.; Gilman, A.G. Purification and characterization of recombinant G16alpha from Sf9 cells: Activation of purified phospholipase C isoenzymes by G-protein alpha subunits (1993), Proc. Natl. Acad. Sci. USA, 90, 9176-9180.
[Im 1992] Im, M.J.; Gray, C.; Rim, A.J. Characterization of a phospholipase C activity regulated by the purified Gh in reconstitution systems (1992), J. Biol. Chem., 267, 8887-8894.
[Geoffroy 1991] Geoffroy, C.; Raveveau, J.; Beretti, J.L.; Lecroisey, A.; Vazquez-Boland, J.A.; Alouf, J.E.; Berche, P. Purification and characterization of an extracellular 29-kilodalton phospholipase C from Listeria monocytogenes (1991), Infect. Immun., 59, 2382-2388.
[Baine 1988] Baine, W.B. A phospholipase C fron the Dallas IE strain of Legionella pneumophila serogroup. V. Purification and characterization of conditions for optimal activity with an artificial substrate (1988), J. Gen. Microbiol., 134, 489-498.
[Fox 1986] Fox, J.A.; Duszenko, M.; Ferguson, M.A.J.; Low, M.G.; Cross, G.A.M. Purification and characterization of a novel glycan-phosphatidylinositol-specific phospholipase C from Trypanosoma brucei (1986), J. Biol. Chem., 261, 15767-15771.
[Krug 1984] Krug, E.; Kent, C. Phospholipase C from Clostridium perfringens: Preparation and characterization of homogenous enzyme (1984), Arch. Biochem. Biophys., 231, 400-410.
[Berka 1982] Berka, R.M.; Vasil, M.L. Phospholipase C (heat-labile hemolysin) of Pseudomonas aeruginosa: Purification and preliminary characterization (1982), J. Bacteriol., 152, 239-245.
[Takahashi 1981] Takahashi, T.; Sugahara, T.; Ohsaka, A. Phospholipase C from Clostridium perfringens (1981), Methods Enzymol., 71, 710-725.
[Little 1981] Little, C. Phospholipase C from Bacillus cereus (1981), Methods Enzymol., 71, 725-730.
[Bjorklid 1980] Bjorklid, E.; Little, C. The isoelectric point of phospholipase C from Bacillus cereus (1980), FEBS Lett., 113, 161-163.
[Matsuzawa 1980] Matsuzawa, Y.; Hostetler, K.Y. Properties of phospholipase C isolated from rat liver lysosomes (1980), J. Biol. Chem., 255, 646-652.
[Little 1979] Little, C.; Johansen, S. Unfolding and refolding of phospholipase C from Bacillus cereus in solutions of guanidinium chloride (1979), Biochem. J., 179, 509-514.
[Yamakawa 1977] Yamakawa, Y.; Ohsaka, A. Purification and some properties of phospholipase C (a-toxin) of Clostridium perfringens (1977), J. Biochem., 81, 115-126.
[Otnaess 1977] Otnaess, A.B.; Little, C.; Sletten, K.; Wallin, R.; Johnsen, S.; Flengsrud, R.; Prydz, H. Some characteristics of phospholipase C from Bacillus cereus (1977), Eur. J. Biochem., 79, 459-468.
[Sonoki 1976] Sonoki, S.; Ikezawa, H. Studies on phospholipase C from Pseudomonas aureofaciens. Further studies on the properties of the enzyme (1976), J. Biochem., 80, 361-366.
[Sonoki 1975] Sonoki, S.; Ikezawa, H. Studies on phospholipase C from Pseudomonas aureofaciens. Purification and some properties of phospholipase C (1975), Biochim. Biophys. Acta, 403, 412-424.
[Okawa 1975] Okawa, Y.; Yamaguchi, T. Studies on phospholipases from Streptomyces. Purification and properties of Streptomyces hachijoensis phospholipase C (1975), J. Biochem., 78, 537-545.
[Zwaal 1974] Zwaal, R.F.A.; Roelofsen, B. Phospholipase C (phosphatidylcholine cholinephosphohydrolase, EC 3.1.4.3) from Bacillus cereus (1974), Methods Enzymol., 32, 154-161.
[Shiloach 1973] Shiloach, J.; Bauer, S.; Vlodavsky, I.; Selinger, Z. Phospholipase C from Bacillus cereus: Production, purification, and properties (1973), Biotechnol. Bioeng., 15, 551-560.
[Hansen 1993a] Hansen, S.; Hough, E.; Svensson, L.A.; Wong, Y.L.; Martin, S.F. Crystal structure of phospholipase C from Bacillus cereus complexed with a substrate analogue (1993), J. Mol. Biol., 234, 179-189.
[Hansen 1993b] Hansen, S.; Hansen, L.K.; Hough, E. The crystal structure of tris-inhibited phospholipase C from Bacillus cereus at 1.9 A resolution. The nature of the metal ion in site 2 (1993), J. Mol. Biol., 231, 870-876.
[Hansen 1992] Hansen, S.; Hansen, L.K.; Hough, E. Crystal structures of phosphate, iodide and iodate-inhibited phospholipase C from Bacillus cereus and structural investigations of the binding of reaction products and a substrate analogue (1992), J. Mol. Biol., 225, 543-549.
[Haftendorn 2002] Haftendorn, R.; Ulbrich-Hofmann, R. Activity of phospholipase C in two-phase systems (2002), Anal. Biochem., 306, 144-147.
[Walker 2000] Walker, N.; Holley, J.; Naylor, C.E.; Flores-Diaz, M.; Alape-Giron, A.; Carter, G.; Carr, F.J.; Thelestam, M.; Keyte, M.; Moss, D.S.; Basak, A.K.; Miller, J.; Titball, R.W. identification of residues in the carboxy-terminal domain of Clostridium perfringens alpha-toxin (phospholipase C) which are required for its biological activities (2000), Arch. Biochem. Biophys., 384, 24-30.
[Novotna 2000] Novotna, Z.; Valentova, O.; Martinec, J.; Felt, T.; Nokhrina, K. Study of phospholipases D and C in maturing and germinating seeds of Brassica napus (2000), Biochem. Soc. Trans., 28, 817-818.
[Barr 2000] Barr, A.J.; Ali, H.; Haribabu, B.; Snyderman, R.; Smrcka, A.V. Identification of a region at the N-terminus of phospholipase C-b3 that interacts with G protein bg subunits (2000), Biochemistry, 39, 1800-1806.
[Martin 2000] Martin, S.F.; Follows, B.C.; Hergenrother, P.J.; Trotter, B.K. The choline binding site of phospholipase C (Bacillus cereus): insights into substrate specificity (2000), Biochemistry, 39, 3410-3415.
[Panfoli 2000] Panfoli, I.; Burlando, B.; Viarengo, A. Effects of heavy metals on phospholipase C in gill and digestive gland of the marine mussel Mytilus galloprovincialis Lam (2000), Comp. Biochem. Physiol. B, 127B, 391-397.
[Vitale 2001] Vitale, M.; Matteucci, A.; Manzoli, L.; Rodella, L.; Mariani, A.R.; Zauli, G.; Falconi, M.; Billi, A.M.; Martelli, A.M.; Gilmour, R.S.; Cocco, L. Interleukin-2 activates nuclear phospholipase-Cb by mitogen-activated protein kinase-dependent phosphorylation in human natural killer cells (2001), FASEB J., 15, 1789-1791.
[Faenza 2000] Faenza, I.; Matteucci, A.; Manzoli, L.; Billi, A.M.; Aluigi, M.; Peruzzi, D.; Vitale, M.; Castorina, S.; Suh, P.G.; Cocco, L. A role for nuclear phospholipase Cb1 in cell cycle control (2000), J. Biol. Chem., 275, 30520-30524.
[Zhang 2001] Zhang, W.; Neer, E.J. Reassembly of phospholipase C-b2 from separated domains: analysis of basal and G protein-stimulated activities (2001), J. Biol. Chem., 276, 2503-2508.
[Hanada 2002] Hanada, K.; Palacpac, N.M.Q.; Magistrado, P.A.; Kurokawa, K.; Rai, G.; Sakata, D.; Hara, T.; Horii, T.; Nishijima, M.; Mitamura, T. Plasmodium falciparum phospholipase C hydrolyzing sphingomyelin and lysocholinephospholipids is a possible target for malaria chemotherapy (2002), J. Exp. Med., 195, 23-34.
[Ramoni 2001] Ramoni, C.; Spadaro, F.; Menegon, M.; Podo, F. Cellular localization and functional role of phosphatidylcholine-specific phospholipase C in NK cells (2001), J. Immunol., 167, 2642-2650.
[Dubouix 2004] Dubouix, A.; Nieto, M.; Fauvel, J.; Chap, H.; Marty, N.; Salles, J.P.; Gaits, F. A simple and reliable method for rapid production and purification of Pseudomonas aeruginosa haemolytic phospholipase C (2004), Lett. Appl. Microbiol., 38, 191-196.
[Strosznajder 2000] Strosznajder, R.P.; Pokorski, M. Regulation of phospholipase C activity by calcium ions and guanine nucleotide in the normoxic cat carotid body (2000), Neurochem. Res., 25, 739-743.
[Pina-Chable 2001] Pina-Chable, M.L.; Hernandez-Sotomayor, S.M.T. Phospholipase C activity from Catharanthus roseus transformed roots: aluminum effect (2001), Prostaglandins Other Lipid Mediat., 65, 45-56.
[Weingart 1999] Weingart, C.L.; Hooke, A.M. A nonhemolytic phospholipase C from Burkholderia cepacia (1999), Curr. Microbiol., 38, 233-238.
[Berka 1981] Berka, R.M.; Gray, G.L.; Vasil, M.L. Studies of phospholipase C (heat-labile hemolysin) in Pseudomonas aeruginosa (1981), Infect. Immun., 34, 1071-1074.
[Berk 1987] Berk, R.S.; Brown, D.; Coutinho, I.; Meyers, D. In vivo studies with two phospholipase C fractions from Pseudomonas aeruginosa (1987), Infect. Immun., 55, 1728-1730.
[Meyers 1990] Meyers, D.J.; Berk, R.S. Characterization of phospholipase C from Pseudomonas aeruginosa as a potent inflammatory agent (1990), Infect. Immun., 58, 659-666.
[Johansen 1996] Johansen, K.A.; Gill, R.E.; Vasil, M.L. Biochemical and molecular analysis of phospholipase C and phospholipase D activity in mycobacteria (1996), Infect. Immun., 64, 3259-3266.
[Lucchesi 1994] Lucchesi, G.I.; Domenech, C.E. A simple and reliable method for the purification of Pseudomonas aeruginosa phospholipase C produced in a high phosphate medium containing choline (1994), Int. J. Biochem., 26, 155-162.
[Coleman 1983] Coleman, K.; Dougan, G.; Arbuthnott, J.P. Cloning, and expression in Escherichia coli K-12, of the chromosomal hemolysin (phospholipase C) determinant of Pseudomonas aeruginosa (1983), J. Bacteriol., 153, 909-915.
[Ostroff 1990] Ostroff, R.M.; Vasil, A.I.; Vasil, M.L. Molecular comparison of a nonhemolytic and a hemolytic phospholipase C from Pseudomonas aeruginosa (1990), J. Bacteriol., 172, 5915-5923.
[Berk 1964] Berk, R.S. Partial purification of the extracellular hemolysin of Pseudomonas aeruginosa (1964), J. Bacteriol., 88, 559-565.
[Gomez 2001] Gomez, A.; Mve-Obiang, A.; Vray, B.; Rudnicka, W.; Shamputa, I.C.; Portaels, F.; Meyers, W.M.; Fonteyne, P.A.; Realini, L. Detection of phospholipase C in nontuberculous mycobacteria and its possible role in hemolytic activity (2001), J. Clin. Microbiol., 39, 1396-1401.
[Chin 1988] Chin, J.C.; Watts, J.E. Biological properties of phospholipase C purified from a fleecerot isolate of Pseudomonas aeruginosa (1988), J. Gen. Microbiol., 134, 2567-2575.
[Stonehouse 2002] Stonehouse, M.J.; Cota-Gomez, A.; Parker, S.K.; Martin, W.E.; Hankin, J.A.; Murphy, R.C.; Chen, W.; Lim, K.B.; Hackett, M.; Vasil, A.I.; Vasil, M.L. A novel class of microbial phosphocholine-specific phospholipases C (2002), Mol. Microbiol., 46, 661-676.
[Barker 2004] Barker, A.P.; Vasil, A.I.; Filloux, A.; Ball, G.; Wilderman, P.J.; Vasil, M.L. A novel extracellular phospholipase C of Pseudomonas aeruginosa is required for phospholipid chemotaxis (2004), Mol. Microbiol., 53, 1089-1098.
[Coutinho 1988] Coutinho, I.R.; Berk, R.S.; Mammen, E. Platelet aggregation by a phospholipase C from Pseudomonas aeruginosa (1988), Thromb. Res., 51, 495-505.
[Sakagami 2005] Sakagami, H.; Aoki, J.; Natori, Y.; Nishikawa, K.; Kakehi, Y.; Arai, H. Biochemical and molecular characterization of a novel choline-specific glycerophosphodiester phosphodiesterase belonging to the nucleotide pyrophosphatase/phosphodiesterase family (2005), J. Biol. Chem., 280, 23084-23093.
[Mateos 2006] Mateos, M.V.; Uranga, R.M.; Salvador, G.A.; Giusto, N.M. Coexistence of phosphatidylcholine-specific phospholipase C and phospholipase D activities in rat cerebral cortex synaptosomes (2006), Lipids, 41, 273-280.
[Montes 2004] Montes, L.R.; Goni, F.M.; Johnston, N.C.; Goldfine, H.; Alonso, A. Membrane fusion induced by the catalytic activity of a phospholipase C/sphingomyelinase from Listeria monocytogenes (2004), Biochemistry, 43, 3688-3695.
[Sugimori 2006] Sugimori, D.; Nakamura, M. Partial purification and some properties of a phospholipase C from Pseudomonas sp. strain KS3.2 (2006), Biosci. Biotechnol. Biochem., 70, 535-537.
[Seo 2005] Seo, J.S.; Kim, M.S.; Lee, S.H.; Kim, K.H.; Lee, H.H.; Jeong, H.D.; Chung, J.K. Uronema marinum: identification and biochemical characterization of phosphatidylcholine-hydrolyzing phospholipase C (2005), Exp. Parasitol., 110, 22-29.
[Lau 2005] Lau, B.W.; Colella, M.; Ruder, W.C.; Ranieri, M.; Curci, S.; Hofer, A.M. Deoxycholic acid activates protein kinase C and phospholipase C via increased Ca2+ entry at plasma membrane (2005), Gastroenterology, 128, 695-707.
[Rastogi 2005] Rastogi, A.; Hutchinson, T.E.; Pereira, B.M.J. Phospholipase C from two bacterial strains acts differently on pure phospholipids and membrane bound glycosylphosphatidylinositol (GPI) anchors (2005), Indian J. Biochem. Biophys., 42, 92-99.
[Flores-Diaz 2005] Flores-Diaz, M.; Alape-Giron, A.; Clark, G.; Catimel, B.; Hirabayashi, Y.; Nice, E.; Gutierrez, J.M.; Titball, R.; Thelestam, M. A Cellular deficiency of gangliosides causes hypersensitivity to Clostridium perfringens phospholipase C (2005), J. Biol. Chem., 280, 26680-26689.
[Liu 2007] Liu, H.; Zhang, H.; Forman, H.J. Silica induces macrophage cytokines through phosphatidylcholine-specific phospholipase C with hydrogen peroxide (2007), Am. J. Respir. Cell Mol. Biol., 36, 594-599.
[Durban 2007] Durban, M.A.; Silbersack, J.; Schweder, T.; Schauer, F.; Bornscheuer, U.T. High level expression of a recombinant phospholipase C from Bacillus cereus in Bacillus subtilis (2007), Appl. Microbiol. Biotechnol., 74, 634-639.
[Montes 2007] Montes, L.R.; Ibarguren, M.; Goni, F.M.; Stonehouse, M.; Vasil, M.L.; Alonso, A. Leakage-free membrane fusion induced by the hydrolytic activity of PlcHR(2), a novel phospholipase C/sphingomyelinase from Pseudomonas aeruginosa (2007), Biochim. Biophys. Acta, 1768, 2365-2372.
[Ranganathan 2006] Ranganathan, R.; Tcacenco, C.M.; Rosseto, R.; Hajdu, J. Characterization of the kinetics of phospholipase C activity toward mixed micelles of sodium deoxycholate and dimyristoylphosphatidylcholine (2006), Biophys. Chem., 122, 79-89.
[Fantuzzi 2008] Fantuzzi, L.; Spadaro, F.; Purificato, C.; Cecchetti, S.; Podo, F.; Belardelli, F.; Gessani, S.; Ramoni, C. Phosphatidylcholine-specific phospholipase C activation is required for CCR5-dependent, NF-kB-driven CCL2 secretion elicited in response to HIV-1 gp120 in human primary macrophages (2008), Blood, 111, 3355-3363.
[Liu 2006] Liu, X.; Zhao, Q.; Araki, S.; Zhang, S.; Miao, J. Contrasting effects of phosphatidylinositol- and phosphatidylcholine-specific phospholipase C on apoptosis in cultured endothelial cells (2006), Endothelium, 13, 205-211.
[Spadaro 2006] Spadaro, F.; Cecchetti, S.; Sanchez, M.; Ausiello, C.M.; Podo, F.; Ramoni, C. Expression and role of phosphatidylcholine-specific phospholipase C in human NK and T lymphocyte subsets (2006), Eur. J. Immunol., 36, 3277-3287.
[Cecchetti 2007] Cecchetti, S.; Spadaro, F.; Lugini, L.; Podo, F.; Ramoni, C. Functional role of phosphatidylcholine-specific phospholipase C in regulating CD16 membrane expression in natural killer cells (2007), Eur. J. Immunol., 37, 2912-2922.
[Cheng 2006] Cheng, Y.; Zhao, Q.; Liu, X.; Araki, S.; Zhang, S.; Miao, J. Phosphatidylcholine-specific phospholipase C, p53 and ROS in the association of apoptosis and senescence in vascular endothelial cells (2006), FEBS Lett., 580, 4911-4915.
[Alvarez-Breckenridge 2007] Alvarez-Breckenridge, C.A.; Waite, K.A.; Eng, C. PTEN regulates phospholipase D and phospholipase C (2007), Hum. Mol. Genet., 16, 1157-1163.
[Wang 2008] Wang, N.; Sun, C.; Huo, S.; Zhang, Y.; Zhao, J.; Zhang, S.; Miao, J. Cooperation of phosphatidylcholine-specific phospholipase C and basic fibroblast growth factor in the neural differentiation of mesenchymal stem cells in vitro (2008), Int. J. Biochem. Cell Biol., 40, 294-306.
[Wang 2007] Wang, N.; Xie, K.; Huo, S.; Zhao, J.; Zhang, S.; Miao, J. Suppressing phosphatidylcholine-specific phospholipase C and elevating ROS level, NADPH oxidase activity and Rb level induced neuronal differentiation in mesenchymal stem cells (2007), J. Cell. Biochem., 100, 1548-1557.
[Zhao 2007] Zhao, J.; Zhao, B.; Wang, W.; Huang, B.; Zhang, S.; Miao, J. Phosphatidylcholine-specific phospholipase C and ROS were involved in chicken blastodisc differentiation to vascular endothelial cells (2007), J. Cell. Biochem., 102, 421-428.
[Li 2006] Li, F.; Wu, N.; Su, R.B.; Zheng, J.Q.; Xu, B.; Lu, X.Q.; Cong, B.; Li, J. Involvement of phosphatidylcholine-selective phospholipase C in activation of mitogen-activated protein kinase pathways in imidazoline receptor antisera-selected protein (2006), J. Cell. Biochem., 98, 1615-1628.
[Kustov 2006] Kustov, M.V.; Tsvilovskii, V.V.; Zholos, A.V.; Shuba, M.F.; Bolton, T.B. Peculiarities of phospholipase C-dependent release of CA2+ from intracellular stores upon activation of choline and purine receptors in myocytes of the guinea-pig small intestine (2006), Neurophysiology, 38, 1-8.
[Rose 2006] Rose, T.M.; Prestwich, G.D. Synthesis and evaluation of fluorogenic substrates for phospholipase D and phospholipase C (2006), Org. Lett., 8, 2575-2578.
[Profotova 2006] Profotova, B.; Burketova, L.; Novotna, Z.; Martinec, J.; Valentova, O. Involvement of phospholipases C and D in early response to SAR and ISR inducers in Brassica napus plants (2006), Plant Physiol. Biochem., 44, 143-151.
[Montes 2008] Montes, L.-R.; Lopez, D.J.; Sot, J.; Bagatolli, L.A.; Stonehouse, M.J.; Vasil, M.L.; Wu, B.X.; Hannun, Y.A.; Goni, F.M.; Alonso, A. Ceramide-enriched membrane domains in red blood cells and the mechanism of sphingomyelinase-induced hot-cold hemolysis (2008), Biochemistry, 47, 11222-11230.
[Mo 2009] Mo, S.; Kim, J.H.; Cho, K.W. A novel extracellular phospholipase C purified from a marine bacterium, Pseudoalteromonas sp. J937 (2009), Biotechnol. Lett., 31, 89-94.
[Rossignol 2008] Rossignol, G.; Merieau, A.; Guerillon, J.; Veron, W.; Lesouhaitier, O.; Feuilloley, M.G.; Orange, N. Involvement of a phospholipase C in the hemolytic activity of a clinical strain of Pseudomonas fluorescens (2008), BMC Microbiol., 8, 189.
[Spadaro 2008] Spadaro, F.; Ramoni, C.; Mezzanzanica, D.; Miotti, S.; Alberti, P.; Cecchetti, S.; Iorio, E.; Dolo, V.; Canevari, S.; Podo, F. Phosphatidylcholine-specific phospholipase C activation in epithelial ovarian cancer cells (2008), Cancer Res., 68, 6541-6549.
[Upham 2008] Upham, B.L.; Blaha, L.; Babica, P.; Park, J.S.; Sovadinova, I.; Pudrith, C.; Rummel, A.M.; Weis, L.M.; Sai, K.; Tithof, P.K.; Guzvi?, M.; Vondracek, J.; Machala, M.; Trosko, J.E. Tumor promoting properties of a cigarette smoke prevalent polycyclic aromatic hydrocarbon as indicated by the inhibition of gap junctional intercellular communication via phosphatidylcholine-specific phospholipase C (2008), Cancer Sci., 99, 696-705.
[Srinivas 2008] Srinivas, M.; Rajakumari, S.; Narayana, Y.; Joshi, B.; Katoch, V.M.; Rajasekharan, R.; Balaji, K.N. Functional characterization of the phospholipase C activity of Rv3487c and its localization on the cell wall of Mycobacterium tuberculosis (2008), J. Biosci., 33, 221-230.
[Tumurkhuu 2009] Tumurkhuu, G.; Koide, N.; Dagvadorj, J.; Noman, A.S.; Iftekar-E-Khuda, I.; Naiki, Y.; Komatsu, T.; Yoshida, T.; Oda, M.; Nagahama, M.; Sakurai, J.; Yokochi, T. The inhibition of lipopolysaccharide-induced tumor necrosis factor-alpha and nitric oxide production by Clostridium perfringens alpha-toxin and its relation to alpha-toxin-induced intracellular ceramide generation (2009), Int. J. Med. Microbiol., 299, 554-562.
[Yin 2009] Yin, X.; Eckberg, W.R. Characterization of phospholipases C beta and gamma and their possible roles in Chaetopterus egg activation (2009), Mol. Reprod. Dev., 76, 460-470.
[Slepkov 2010] Slepkov, E.R.; Pavinski Bitar, A.; Marquis, H. Differentiation of propeptide residues regulating the compartmentalization, maturation and activity of the broad-range phospholipase C of Listeria monocytogenes (2010), Biochem. J., 432, 557-563.
[Urbina 2011] Urbina, P.; Collado, M.I.; Alonso, A.; Goni, F.M.; Flores-Diaz, M.; Alape-Giron, A.; Ruysschaert, J.M.; Lensink, M.F. Unexpected wide substrate specificity of C. perfringens alpha-toxin phospholipase C (2011), Biochim. Biophys. Acta, 1808, 2618-2627.
[Gonzalez-Bulnes 2010] Gonzalez-Bulnes, P.; Gonzalez-Roura, A.; Canals, D.; Delgado, A.; Casas, J.; Llebaria, A. 2-aminohydroxamic acid derivatives as inhibitors of Bacillus cereus phosphatidylcholine preferred phospholipase C PC-PLC(Bc) (2010), Bioorg. Med. Chem., 18, 8549-8555.
[Chen 2010] Chen, Z.; Yu, Y.; Fu, D.; Li, Z.; Niu, X.; Liao, M.; Lu, S. Functional roles of PC-PLC and Cdc20 in the cell cycle, proliferation, and apoptosis (2010), Cell Biochem. Funct., 28, 249-257.
[Labriola 2010] Labriola, J.M.; daCosta, C.J.; Wang, S.; Figeys, D.; Smith, J.C.; Sturgeon, R.M.; Baenziger, J.E. Phospholipase C activity affinity purifies with the Torpedo nicotinic acetylcholine receptor (2010), J. Biol. Chem., 285, 10337-10343.
[Kocourkova 2011] Kocourkova, D.; Krckova, Z.; Pejchar, P.; Veselkova, S.; Valentova, O.; Wimalasekera, R.; Scherer, G.F.; Martinec, J. The phosphatidylcholine-hydrolysing phospholipase C NPC4 plays a role in response of Arabidopsis roots to salt stress (2011), J. Exp. Bot., 62, 3753-3763.
[Ibarguren 2011] Ibarguren, M.; Lopez, D.J.; Montes, L.R.; Sot, J.; Vasil, A.I.; Vasil, M.L.; Goni, F.M.; Alonso, A. Imaging the early stages of phospholipase C/sphingomyelinase activity on vesicles containing coexisting ordered-disordered and gel-fluid domains (2011), J. Lipid Res., 52, 635-645.
[Liao 2010] Liao, R.Z.; Yu, J.G.; Himo, F. Reaction mechanism of the trinuclear zinc enzyme phospholipase C: a density functional theory study (2010), J. Phys. Chem. B, 114, 2533-2540.
[Wimalasekera 2010] Wimalasekera, R.; Pejchar, P.; Holk, A.; Martinec, J.; Scherer, G.F. Plant phosphatidylcholine-hydrolyzing phospholipases C NPC3 and NPC4 with roles in root development and brassinolide signaling in Arabidopsis thaliana (2010), Mol. Plant, 3, 610-625.
[Chang 2011] Chang, J.Y. Methylmercury-induced IL-6 release requires phospholipase C activities (2011), Neurosci. Lett., 496, 152-156.
[Zavaleta-Pastor 2010] Zavaleta-Pastor, M.; Sohlenkamp, C.; Gao, J.; Guan, Z.; Zaheer, R.; Finan, T.; Raetz, C.; Lopez-Lara, I.; Geiger, O. Sinorhizobium meliloti phospholipase C required for lipid remodeling during phosphorus limitation (2010), Proc. Natl. Acad. Sci. USA, 107, 302-307.
[Endo 2014] Endo, T.; Yanagawa, Y.; Komatsu, Y. Substance P activates Ca2+-permeable nonselective cation channels through a phosphatidylcholine-specific phospholipase C signaling pathway in nNOS-expressing GABAergic neurons in visual cortex (2014), Cereb. Cortex, 26, 669-682.
[Ibarguren 2013] Ibarguren, M.; Sot, J.; Montes, L.R.; Vasil, A.I.; Vasil, M.L.; Goni, F.M.; Alonso, A. Recruitment of a phospholipase C/sphingomyelinase into non-lamellar lipid droplets during hydrolysis of lipid bilayers (2013), Chem. Phys. Lipids, 166, 12-17.
[Shimanouchi 2013] Shimanouchi, T.; Kawasaki, H.; Fuse, M.; Umakoshi, H.; Kuboi, R. Membrane fusion mediated by phospholipase C under endosomal pH conditions (2013), Colloids Surf. B Biointerfaces, 103, 75-83.
[Shimizu 2012] Shimizu, T.; Tanaka, K.; Nakamura, K.; Taniuchi, K.; Yokotani, K. Brain phospholipase C, diacylglycerol lipase and monoacylglycerol lipase are involved in (+/-)-epibatidine-induced activation of central adrenomedullary outflow in rats (2012), Eur. J. Pharmacol., 691, 93-102.
[Shao 2012] Shao, J.; Sun, C.; Su, L.; Zhao, J.; Zhang, S.; Miao, J. Phosphatidylcholine-specific phospholipase C/heat shock protein 70 (Hsp70)/transcription factor B-cell translocation gene 2 signaling in rat bone marrow stromal cell differentiation to cholinergic neuron-like cells (2012), Int. J. Biochem. Cell Biol., 44, 2253-2260.
[Aurass 2013] Aurass, P.; Schlegel, M.; Metwally, O.; Harding, C.R.; Schroeder, G.N.; Frankel, G.; Flieger, A. The Legionella pneumophila Dot/Icm-secreted effector PlcC/CegC1 together with PlcA and PlcB promotes virulence and belongs to a novel zinc metallophospholipase C family present in bacteria and fungi (2013), J. Biol. Chem., 288, 11080-11092.
[Erttmann 2014] Erttmann, S.F.; Gekara, N.O.; Faellman, M. Bacteria induce prolonged PMN survival via a phosphatidylcholine-specific phospholipase C- and protein kinase C-dependent mechanism (2014), PLoS ONE, 9, e87859.
[Pokotylo 2013] Pokotylo, I.; Pejchar, P.; Potocky, M.; Kocourkova, D.; Krckova, Z.; Ruelland, E.; Kravets, V.; Martinec, J. The plant non-specific phospholipase C gene family. Novel competitors in lipid signalling (2013), Prog. Lipid Res., 52, 62-79.
[Strielkov 2013] Strielkov, I.V.; Kizub, I.V.; Khromov, A.S.; Soloviev, A.I. Evidence for the role of phosphatidylcholine-specific phospholipase C in sustained hypoxic pulmonary vasoconstriction (2013), Vascul. Pharmacol., 58, 292-298.
[Hu 2015] Hu, L.; Xue, F.; Li, W.; Wang, E.; Xu, Z.; Li, L.; Zhou, Y.; Jia, G.; Diao, X.; Ma, Y.; Chen, M. Cloning and functional analysis of nonspecific phospholipase C gene SiNPC4 in foxtail millet (Setaria italic) (2015), Acta Agron. Sinica, 41, 1017-1026 .
[Huang 2016] Huang, Q.; Gershenson, A.; Roberts, M.F. Recombinant broad-range phospholipase C from Listeria monocytogenes exhibits optimal activity at acidic pH (2016), Biochim. Biophys. Acta, 1864, 697-705 .
[Song 2017] Song, J.; Zhou, Y.; Zhang, J.; Zhang, K. Structural, expression and evolutionary analysis of the non-specific phospholipase C gene family in Gossypium hirsutum (2017), BMC Genomics, 18, 979 .
[Woo 2017] Woo, S.J.; Jo, H.I.; Lee, H.H.; Chung, J.K. Molecular characterization and expression analysis of olive flounder (Paralichthys olivaceus) phospholipase C gamma 1 and gamma 2 (2017), Fish Shellfish Immunol., 63, 353-366 .
[Matsumoto 2015] Matsumoto, Y.; Sugimori, D. Substrate recognition mechanism of Streptomyces phospholipase D and enzymatic measurement of plasmalogen (2015), J. Biosci. Bioeng., 120, 372-379 .
[Udawela 2017] Udawela, M.; Scarr, E.; Boer, S.; Um, J.Y.; Hannan, A.J.; McOmish, C.; Felder, C.C.; Thomas, E.A.; Dean, B. Isoform specific differences in phospholipase C beta 1 expression in the prefrontal cortex in schizophrenia and suicide (2017), NPJ Schizophr., 3, 19 .
[Pejchar 2015] Pejchar, P.; Martinec, J. Aluminum ions alter the function of non-specific phospholipase C through the changes in plasma membrane physical properties (2015), Plant Signal. Behav., 10, e1031938 .
[Fiester 2016] Fiester, S.E.; Arivett, B.A.; Schmidt, R.E.; Beckett, A.C.; Ticak, T.; Carrier, M.V.; Ghosh, R.; Ohneck, E.J.; Metz, M.L.; Sellin Jeffries, M.K.; Actis, L.A. Iron-regulated phospholipase C activity contributes to the cytolytic activity and virulence of Acinetobacter baumannii (2016), PLoS ONE, 11, e0167068 .
[Jiang 2015] Jiang, X.; Chang, M.; Jin, Q.; Wang, X. Application of phospholipase A1 and phospholipase C in the degumming process of different kinds of crude oils (2015), Process Biochem., 50, 432-437 .
[Elena 2016] Elena, C.; Ravasi, P.; Cerminati, S.; Peiru, S.; Castelli, M.; Menzella, H. Pichia pastoris engineering for the production of a modified phospholipase C (2016), Process Biochem., 51, 1935-1944 .
[Elena 2017] Elena, C.; Cerminati, S.; Ravasi, P.; Rasia, R.; Peiru, S.; Menzella, H.; Castelli, M. B. cereus phospholipase C engineering for efficient degumming of vegetable oil (2017), Process Biochem., 54, 67-72 .